Organism: Bos taurus
Type: enzyme
EC: 2.3.1.15
General function: Involved in glycerol-3-phosphate O-acyltransferase acti
Specific function: Esterifies acyl-group from acyl-ACP to the sn-1 position of glycerol-3-phosphate, an essential step in glycerolipid biosynthesis. Active against both saturated and unsaturated long-chain fatty acyl-CoAs (By similarity).

Pathways:
CDP-diacylglycerol biosynthesis; CDP-diacylglycerol from sn-glycerol 3-phosphate: step 1/3; Phospholipid metabolism

Associated metabolites:
Glycerol 3-phosphate

Protein: Glycerol-3-phosphate acyltransferase 4 (gene AGPAT6, UniProt A3FPG8, BMDBP00932)